signal dependent regulation of myogenesis by corepressor mitr
Signed pathway graph from BioCarta. Organism: Homo sapiens.
Genes (4): HDAC9, MEF2A, MYOD1, YWHAH

CaMKI/CaM/Ca ++ (nuc) activates or gives rise to (+) HDAC9
MITR/MEF2 is a complex of MEF2, HDAC9
MITR/MEF2 suppresses (-) skeletal muscle development (process)
MEF2/MYOD is a complex of MYOD1, MEF2
MEF2/MYOD promotes (+) skeletal muscle development (process)
MITR/14-3-3 is a complex of YWHAH, HDAC9